Automatic matches of the figure's words to Homo sapiens gene names (unchecked): PTCH1, SMO, GLI1, GLI3, GLI2, SUFU, CAT

Caption: Mutation‐driven (ligand‐independent) activated Hh pathway in BCC development and invasion. Inactivating mutations of PTCH1 or activating mutations of SMO encoding the respective transmembrane proteins result in the aberrant activation of the Hh pathway with the increased transcription of target genes implicated in cell growth and proliferation through the GLI transcription factors. b‐catenin and the canonical b‐catenin/Wnt signalling pathway crosstalk with the Hh pathway to drive the invasion of BCC.Abbreviations: BCC, basal cell carcinoma; Hh, Hedgehog.Reprinted from [] with permission.
Paper: A Practical Guide for the Follow‐Up of Patients with Advanced Basal Cell Carcinoma During Treatment with Hedgehog Pathway Inhibitors. Clio Dessinioti, et al. Oncologist. 2019 Aug;24(8):e755-e764. PMC6693703, F1
Pathway figure: Mutation‐driven (ligand‐independent) activated Hh pathway in BCC development and invasion
